The role of FGF signaling pathway in blood cell migration
A single-cell survey of Drosophila blood. Sudhir Gopal Tattikota, et al. eLife. 2020;9:e54818. PMC7237219, F7

(A) Proposed model depicting inter-hemocyte crosstalk between Bnl+crystal cells and Btl+ lamellocytes. Based on our in vivo data, we propose that crystal cells expressing Bnl are important for the differentiation or maturation and possible migration or recruitment of lamellocytes towards parasitoid wasp eggs. (B) FGF signaling pathway map depicting the enrichment of genes that encode core components of the FGF signaling pathway. Triangle, rectangle, circles, diamonds, polygons represent ligand, receptor, signaling proteins, transcription factors, and their downstream target genes, respectively. Color gradient within nodes represents the number of cells a particular gene is enriched. Blue line (edge color) represents protein-protein interactions (from PPI network) and red line represents transcription factor-target gene networks. Genes that are more enriched in lamellocytes are in black border and those that are in blue border represent less enriched genes. Note that some genes with white border may be enriched in other clusters and are not marker genes of LM2.

Automatic matches of the figure's words to Drosophila melanogaster gene names (unchecked): WASp, bnl, btl, mew, Rac1, ttk, Shc, mys, cnk, sty, Sos, drk, lolal, Ras85D, csw, pnt, mask, edl, aop, kek1, br, Krn, Mkp3, Sulf1, spi
Automatic matches of the figure's words to Homo sapiens gene names (unchecked): RAC1, TTK, RAC2, SULF1
Automatic matches of the figure's words to Mus musculus gene names (unchecked): Rac1, Ttk, sty, Rac2, Br, Sulf1
